Reaction: CGP-17520A + H2O = Substituted beta-amino acid
Not balanced or not checked.
Compounds:
- CGP-17520A (MNXM167409; sabiorkM:25086)
- H2O (WATER; mnx:WATER), H2O, charge 0, SMILES [H]O[H]
- Substituted beta-amino acid (MNXM740674; sabiorkM:6865)

The same reaction in each source database:
- SABIO-RK: H2O + CGP-17520A = Substituted beta-amino acid

Names: beta-lactamase
EC numbers: 3.5.2.6 (beta-lactamase)
Source identifiers: SABIO-RK 10243
MetaNetX MNXR129551
